Cullin-3-Rbx1-KCTD10 complex controls endothelial barrier function via K63 ubiquitination of RhoB (Human)
GO-CAM causal activity model. Organism: Homo sapiens.

Activities:
1. ubiquitin ligase complex scaffold activity, enabled by CUL3 [direct assay: PMID 15601839]
   input: KCTD10 [PMID 30404837]
   occurs in: cytoplasm [PMID 27708159]
   part of: positive regulation of protein K63-linked ubiquitination (part of establishment of endothelial barrier) [PMID 29358211]
   directly positively regulates (+) step 2 (KCTD10 ubiquitin-like ligase-substrate adaptor activity) [direct assay: PMID 15601839]
2. ubiquitin-like ligase-substrate adaptor activity, enabled by KCTD10 [direct assay: PMID 30404837]
   input: RHOB [PMID 29358211]
   occurs in: cytoplasm [PMID 30404837]
   part of: positive regulation of protein K63-linked ubiquitination (part of establishment of endothelial barrier) [PMID 29358211]
   directly positively regulates (+) step 3 (RBX1 ubiquitin protein ligase activity) [direct assay: PMID 30404837]
3. ubiquitin protein ligase activity, enabled by RBX1 [direct assay: PMID 11027288]
   input: RHOB [PMID 29358211]
   occurs in: cytoplasm [PMID 34065512]
   part of: protein K63-linked ubiquitination [PMID 29358211]
   directly negatively regulates (-) step 4 (RHOB GTPase activity) [direct assay: PMID 11027288]
4. GTPase activity, enabled by RHOB [author statement supported by traceable reference: PMID 3888408]
   occurs in: plasma membrane [PMID 15226397]
   part of: negative regulation of establishment of endothelial barrier [PMID 29358211]

Gene products: CUL3, KCTD10, RBX1, RHOB